Relations of Homo sapiens ATP5PB in PathBank, through Pathway Commons
These relations were computed from reaction records, so a cited paper may support only one of the underlying steps.

ATP5PB catalyses a step that follows the step catalysed by GALK1; GCK.
ATP5PB catalyses a step that precedes the step catalysed by ACLY; GALK1; GCK; MAT2A; MAT2B; QARS1.